# The Carnocyclin A (Carnocyclin) Family (TC 1.C.90)

Transporter Classification Database family. Class 1: Channels/Pores; subclass 1.C: Pore-Forming Toxins (Proteins and Peptides). Superfamily: Circular Bacterial Bacteriocin (CBB) Superfamily. 10 transport systems.

1.C.90.1.1  Cyclic bacteriocin, Group I, carnocyclin, (CdlA; 64 aas; 1 TMS) (van Belkum et al., 2011) (3-d solution structure: 2KJF_A; forms anion selective pores; Similar to As-48 (1.C.28.1.1)) (Martin-Visscher et al., 2009)
Example: CdlA of Carnobacterium maltaromaticum (B2MVM5) [Firmicutes]
Substrates: ion
Protein: cclA (B2MVM5) - Carnocyclin-A - Carnobacterium maltaromaticum (Carnobacterium piscicola) - 1 TMS - Secreted
Structures: 2KJF
PMIDs: 18552180

1.C.90.1.2  Cyclic bacteriocin, Group I, Garvicin ML (GarML; 63 aas; 1 or 2 TMSs)
Example: GarML of Lactococcus garvieae (D2KC49) [Firmicutes]
Substrates: ion
Protein: D2KC49 - Garvicin ML - Lactococcus garvieae - 1 TMS
PMIDs: 21057028

1.C.90.1.3  Cyclic bacteriocin, Group I Uberolysin, UblA (70 aas; 1 TMS) (van Belkum et al., 2011)
Example: UblA of Streptococcus uberis (A5H1G9) [Firmicutes]
Substrates: ion
Protein: ublA (A5H1G9) - Bacteriocin uberolysin - Streptococcus uberis - 1 TMS - Secreted
PMIDs: 17464077

1.C.90.2.1  Putative bacteriocin (73 aas; 2 TMSs)
Example: Putative bacteriocin of Staphylococcus aureus (Q99X21) [Firmicutes]
Substrates: ion
Protein: Q99X21 - Putative uncharacterized protein - Staphylococcus aureus (strain Mu50 / ATCC 700699) - 2 TMS
PMIDs: 11418146

1.C.90.2.2  Putative bacteriocin (118 aas; 3 TMSs)
Example: Putative bacteriocin of Bacillus thuringiensis (A0RKJ6) [Firmicutes]
Substrates: ion
Protein: A0RKJ6 - Putative uncharacterized protein - Bacillus thuringiensis (strain Al Hakam) - 3 TMS
PMIDs: 17337577

1.C.90.2.5  Cyclic bacteriocin, Group I, Circularin A, CirA (72 aas; 2 TMSs) (van Belkum et al., 2011)
Example: CirA of Clostridium beijerinckii (Q8GB47) [Firmicutes]
Protein: Q8GB47 - Circularin A - Clostridium beijerinckii - 2 TMS
Pfam: PF09221

1.C.90.3.1  Putative bacteriocin (69 aas; 1 TMS)
Example: Putative bacteriocin of Clostridium perfringens (Q0SUX0) [Firmicutes]
Substrates: ion
Protein: Q0SUX0 - Putative uncharacterized protein - Clostridium perfringens (strain SM101 / Type A) - 1 TMS
PMIDs: 16825665
Pfam: PF09221

1.C.90.3.2  Putative bacteriocin (67 aas; 1 TMS)
Example: Putative bacteriocin of Clostridium perfringens (B1BXT7) [Firmicutes]
Substrates: ion
Protein: B1BXT7 - Putative uncharacterized protein - Clostridium perfringens E str. JGS1987 - 1 TMS
Pfam: PF09221

1.C.90.3.3  Putative bacteriocin (87 aas; 2 TMSs)
Example: Putative bacteriocin of Enterococcus faecium (C9BRP5) [Firmicutes]
Substrates: ion
Protein: C9BRP5 - Predicted protein - Enterococcus faecium 1,231,502 - 2 TMS
Pfam: PF09221

1.C.90.3.4  Putative bacteriocin (98 aas; 2 TMSs)
Example: Putative bacteriocin of Streptococcus pneumoniae (A5MY21) [Firmicutes]
Substrates: ion
Protein: A5MY21 - Putative uncharacterized protein - Streptococcus pneumoniae SP23-BS72 - 2 TMS
PMIDs: 17675389
Pfam: PF09221